Reaction: 4-O-feruloyl-D-quinate + CoA = (E)-feruloyl-CoA + L-quinate
Mass and charge balanced.
Compounds:
- 4-O-feruloyl-D-quinate (MNXM1129679; chebi:60078), C17H19O9, charge -1, SMILES COC1=CC(/C=C/C(=O)O[C@H]2[C@H](O)C[C@](O)(C(=O)[O-])C[C@H]2O)=CC=C1O
- CoA (MNXM727276; chebi:57287), C21H32N7O16P3S, charge -4, SMILES CC(C)(COP(=O)([O-])OP(=O)([O-])OC[C@H]1O[C@@H](N2C=NC3=C2N=CN=C3N)[C@H](O)[C@@H]1OP(=O)([O-])[O-])[C@@H](O)C(=O)NCCC(=O)NCCS
- (E)-feruloyl-CoA (MNXM1369395; chebi:87305), C31H40N7O19P3S, charge -4, SMILES COC1=CC(/C=C/C(=O)SCCNC(=O)CCNC(=O)[C@H](O)C(C)(C)COP(=O)([O-])OP(=O)([O-])OC[C@H]2O[C@@H](N3C=NC4=C3N=CN=C4N)[C@H](O)[C@@H]2OP(=O)([O-])[O-])=CC=C1O
- L-quinate (MNXM736788; chebi:29751), C7H11O6, charge -1, SMILES O=C([O-])[C@]1(O)C[C@@H](O)[C@@H](O)[C@H](O)C1

The same reaction in each source database:
- MetaCyc: feruloyl-CoA + L-quinate => 4-O-feruloyl-D-quinate + coenzyme A
- Rhea: L-quinate + (E)-feruloyl-CoA = 4-O-feruloyl-D-quinate + CoA
- ModelSEED: Quinate + Feruloyl-CoA = CoA + O-Feruloylquinate

Names: Feruloyl-CoA:quinate O-(hydroxycinnamoyl)transferase; R02195; feruloyl-CoA:quinate O-(hydroxycinnamoyl)transferase; hydroxycinnamoyl coenzyme A-quinate transferase; quinate O-hydroxycinnamoyltransferase
EC numbers: 2.3.1.99 (quinate O-hydroxycinnamoyltransferase)
Source identifiers: MetaCyc 2.3.1.99-RXN, Rhea 15021, ModelSEED rxn01572
MetaNetX MNXR147555
